Organism: Nitratidesulfovibrio vulgaris (strain ATCC 29579 / DSM 644 / CCUG 34227 / NCIMB 8303 / VKM B-1760 / Hildenborough) (Desulfovibrio vulgaris)

Sub-pathway: (R)-pantoate from 3-methyl-2-oxobutanoate
Step 1 of 2: 3-methyl-2-oxobutanoate hydroxymethyltransferase, gene panB (DVU_2446), UniProt Q729A6, EC 2.1.2.11
  (6R)-5,10-methylene-5,6,7,8-tetrahydrofolate + 3-methyl-2-oxobutanoate + H2O = 2-dehydropantoate + (6S)-5,6,7,8-tetrahydrofolate [RHEA:11824]
  Cofactors: Mg(2+)
  Location: Cytoplasm
  Evidence for the pathway: by sequence model

Sub-pathway: (R)-pantothenate from (R)-pantoate and beta-alanine
Step 1 of 1: Pantothenate synthetase, gene panC (DVU_2448), UniProt Q729A4, EC 6.3.2.1
  (R)-pantoate + beta-alanine + ATP = (R)-pantothenate + AMP + diphosphate + H(+) [RHEA:10912]
  Location: Cytoplasm
  Evidence for the pathway: by sequence model

Pathway: (R)-pantothenate biosynthesis (cofactor biosynthesis) in Nitratidesulfovibrio vulgaris (strain ATCC 29579 / DSM 644 / CCUG 34227 / NCIMB 8303 / VKM B-1760 / Hildenborough) (Desulfovibrio vulgaris).
